Reaction: L-Ascorbate 6-phosphate + H2O <=> 3-Dehydro-L-gulonate 6-phosphate
KEGG reaction R07677

## Equation
L-Ascorbate 6-phosphate + H2O <=> 3-Dehydro-L-gulonate 6-phosphate

## Compounds
- H2O (C00001, H2O)
- 3-Dehydro-L-gulonate 6-phosphate (C14899, C6H11O10P)
- L-Ascorbate 6-phosphate (C16186, C6H9O9P)

## Substrate-product pairs
- 3-Dehydro-L-gulonate 6-phosphate / L-Ascorbate 6-phosphate (RC02793)

## Pathways
- Ascorbate and aldarate metabolism (map00053)
- Metabolic pathways (map01100)
- Microbial metabolism in diverse environments (map01120)

## Modules
- Ascorbate degradation, ascorbate => D-xylulose-5P (M00550)

## Enzymes
- (EC 3.1.1.-)

## Orthologs
- L-ascorbate 6-phosphate lactonase (ulaG, K03476): E. coli ulaG

## Cross-references
- RHEA: 28806
